MNXR111594: R08011

Reaction: aureusidin (MNXM732100) = Bracteatin (MNXM738250)
Not balanced or not checked.
Compounds:
- aureusidin (MNXM732100; chebi:18149), C15H10O6, charge 0, SMILES O=C1C2=C(O)C=C(O)C=C2O/C1=C\C1=CC(O)=C(O)C=C1
- Bracteatin (MNXM738250; keggC:C08577), C15H10O7, charge 0, SMILES O=C1C2=C(O)C=C(O)C=C2O/C1=C\C1=CC(O)=C(O)C(O)=C1

The same reaction in each source database:
- KEGG R08011: Aureusidin <=> Bracteatin
- ModelSEED rxn07801 (R08011): Aureusidin = Bracteatin
